Organism: Homo sapiens
General function: Involved in neurotransmitter receptor activity
Specific function: After binding acetylcholine, the AChR responds by an extensive change in conformation that affects all subunits and leads to opening of an ion-conducting channel across the plasma membrane

Associated metabolites:
Ethanol (PMID 23641218, 19270242)

Protein: Neuronal acetylcholine receptor subunit beta-3 (gene CHRNB3, UniProt Q05901, HMDBP12052, locus 8p11.2)